Text mining of the figure suggests these Homo sapiens genes: C3, C4B, CP, C2, C5

Caption: HCV infection inhibits C4 and C3 components expression , as well as C2 production (current study). Reduction of C4 and C2 synthesis by HCV affects C3 convertase formation in classical pathway, which results in the inhibition of C3 cleavage. Limited C3b generation affect C3b deposition onto pathogenic surface, and impairs another C3 convertase formation of alternative pathway and C5 convertase formation in both pathways. Together with the reduction of membrane attack complex formation , the impairment of C3 convertase activity may be a key event for HCV persistence. CP = classical pathway, AP = alternate pathway.
Paper: Inhibition of C3 Convertase Activity by Hepatitis C Virus as an Additional Lesion in the Regulation of Complement Components. Hangeun Kim, et al. PLoS One. 2014;9(7):e101422. PMC4077819, F5
Pathway figure: Inhibition of C3 Convertase Activity by Hepatitis C Virus as an Additional Lesion in the Regulation of Complement Components
